Organism: Azospirillum brasilense

Member: Acyl carrier protein, gene acpP, UniProt P94123
  Location: Cytoplasm
  Function: Carrier of the growing fatty acid chain in fatty acid biosynthesis.
  Evidence for the pathway: by sequence model

Pathway: fatty acid biosynthesis (lipid metabolism) in Azospirillum brasilense.
